Characterised fungal biosynthetic genes: (-)-sandaracopimaradiene (FunBGCs)

Organism: Metarhizium indigoticum NBRC 100684

Genes, in cluster order
- CiCPS-PS (BFD45310.1): terpene synthase CiCPS-PS

References: PMID 38590534